Organism: Homo sapiens
Source: CollecTRI2
Regulator class: candidate transcription cofactor
Content: signed links from curated resources and from text mining of abstracts (ExTRI2); counts in brackets are statements of an increase or a decrease

Activated targets (12):
- APOB (apolipoprotein B): ExTRI2 (2 up, 0 down); PMID 1545795
- ATP7A (ATPase copper transporting alpha): ExTRI2; PMID 29627895, 24150977
- NOS3 (nitric oxide synthase 3): ExTRI2; PMID 30673304
- HMMR (hyaluronan mediated motility receptor): ExTRI2; PMID 22970268
- NFKB1 (nuclear factor kappa B subunit 1): ExTRI2; PMID 33125094
- CCND1 (cyclin D1): ExTRI2 (2 up, 0 down); PMID 32552056, 33125094
- BCL2 (BCL2 apoptosis regulator): ExTRI2; PMID 33125094
- FOS (Fos proto-oncogene, AP-1 transcription factor subunit): ExTRI2 (2 up, 0 down); PMID 17641001, 16239275
- JAK1 (Janus kinase 1): ExTRI2 (3 up, 0 down); PMID 32552056
- AKT1 (AKT serine/threonine kinase 1): ExTRI2 (2 up, 0 down); PMID 22970268, 30673304
- STAT3 (signal transducer and activator of transcription 3): ExTRI2 (2 up, 0 down); PMID 32552056
- CDK1 (cyclin dependent kinase 1): ExTRI2; PMID 22970268

Repressed targets (4):
- ADCY5 (adenylate cyclase 5): ExTRI2 (0 up, 3 down); PMID 26023182, 32579290
- CDKN1A (cyclin dependent kinase inhibitor 1A): ExTRI2; PMID 22970268
- CXCL2 (C-X-C motif chemokine ligand 2): ExTRI2; PMID 22056994
- CXCL8 (C-X-C motif chemokine ligand 8): ExTRI2; PMID 22056994

Targets with no sign in the literature, given a positive sign by the database's default rules (3):
- ANXA8 (annexin A8): ExTRI2; PMID 9434938
- APOA1 (apolipoprotein A1): ExTRI2; PMID 21081177
- AQP2 (aquaporin 2): ExTRI2; PMID 12695484

Regulator: ANXA4 (annexin A4)
